Pathway: peptidyl-diphthamide biosynthesis
Organism: Homo sapiens (Human)

Class: Protein modification

Member: DnaJ homolog subfamily C member 24, gene DNAJC24, UniProt Q6P3W2
  Location: Cytoplasm, cytoskeleton
  Function: Stimulates the ATPase activity of several Hsp70-type chaperones. This ability is enhanced by iron-binding. The iron-bound form is redox-active and can function as electron carrier. Plays a role in the diphthamide biosynthesis, a post-translational modification of histidine which occurs in translation elongation factor 2 (EEF2) which can be ADP-ribosylated by diphtheria toxin and by Pseudomonas exotoxin A (Eta).
Member: 2-(3-amino-3-carboxypropyl)histidine synthase subunit 1, gene DPH1, UniProt Q9BZG8, EC 2.5.1.108
  L-histidyl-[translation elongation factor 2] + S-adenosyl-L-methionine = 2-[(3S)-amino-3-carboxypropyl]-L-histidyl-[translation elongation factor 2] + S-methyl-5'-thioadenosine + H(+) [RHEA:36783]
  Cofactors: [4Fe-4S] cluster
  Location: Nucleus. Cytoplasm
  Function: Catalyzes the first step of diphthamide biosynthesis, a post-translational modification of histidine which occurs in elongation factor 2 (PubMed:30877278). DPH1 and DPH2 transfer a 3-amino-3-carboxypropyl (ACP) group from S-adenosyl-L-methionine (SAM) to a histidine residue, the reaction is assisted by a reduction system comprising DPH3 and a NADH-dependent reductase (By similarity). Acts as a tumor suppressor (PubMed:10519411).
  Evidence for the pathway: curator inference
Member: 2-(3-amino-3-carboxypropyl)histidine synthase subunit 2, gene DPH2, UniProt Q9BQC3
  Cofactors: [4Fe-4S] cluster
  Function: Required for the first step of diphthamide biosynthesis, a post-translational modification of histidine which occurs in elongation factor 2 (PubMed:32576952). DPH1 and DPH2 transfer a 3-amino-3-carboxypropyl (ACP) group from S-adenosyl-L-methionine (SAM) to a histidine residue, the reaction is assisted by a reduction system comprising DPH3 and a NADH-dependent reductase (By similarity). Facilitates the reduction of the catalytic iron-sulfur cluster found in the DPH1 subunit (By similarity).
  Evidence for the pathway: curator inference (PMID:32576952)
Member: Diphthamide biosynthesis protein 3, gene DPH3, UniProt Q96FX2
  [3Fe-4S](1+)-[protein] + Fe(2+)-[Dph3] = [3Fe-4S](0)-[protein] + Fe(3+)-[Dph3] [RHEA:71235]
  2 [3Fe-4S](0)-[protein] + 2 Fe(2+)-[Dph3] + NADH = 2 [4Fe-4S](1+)-[protein] + 2 [Dph3] + NAD(+) + H(+) [RHEA:71239]
  Cofactors: Fe(2+)
  Location: Cytoplasm. Nucleus
  Evidence for the pathway: curator inference
Member: Diphthine methyl ester synthase, gene DPH5, UniProt Q9H2P9, EC 2.1.1.314
  2-[(3S)-amino-3-carboxypropyl]-L-histidyl-[translation elongation factor 2] + 4 S-adenosyl-L-methionine = diphthine methyl ester-[translation elongation factor 2] + 4 S-adenosyl-L-homocysteine + 3 H(+) [RHEA:42652]
Member: Diphthine--ammonia ligase, gene DPH6, UniProt Q7L8W6, EC 6.3.1.14
  diphthine-[translation elongation factor 2] + NH4(+) + ATP = diphthamide-[translation elongation factor 2] + AMP + diphosphate + H(+) [RHEA:19753] PMID:23169644
Member: Diphthine methyltransferase, gene DPH7, UniProt Q9BTV6, EC 3.1.1.97
  diphthine methyl ester-[translation elongation factor 2] + H2O = diphthine-[translation elongation factor 2] + methanol + H(+) [RHEA:42656]
  Function: Catalyzes the demethylation of diphthine methyl ester to form diphthine, an intermediate diphthamide biosynthesis, a post-translational modification of histidine which occurs in translation elongation factor 2 (EEF2) which can be ADP-ribosylated by diphtheria toxin and by Pseudomonas exotoxin A (Eta).
